# N-acetylglucosamine-1-phosphodiester alpha-N-acetylglucosaminidase (gene NAGPA, UniProt P68827, BMDBP00706)

Organism: Bos taurus
Type: enzyme
EC: 3.1.4.45
General function: Involved in N-acetylglucosamine-1-phosphodiester alpha-
Specific function: Catalyzes the second step in the formation of the mannose 6-phosphate targeting signal on lysosomal enzyme oligosaccharides by removing GlcNAc residues from GlcNAc-alpha-P-mannose moieties, which are formed in the first step. Also hydrolyzes UDP-GlcNAc, a sugar donor for Golgi N-acetylglucosaminyltransferases.

## Associated metabolites
N-Acetyl-D-glucosamine; Chitin

## Pathways
Protein glycosylation; Protein modification